PHTF1 (Homo sapiens): relations recorded in Comparative Toxicogenomics Database

PHTF1 is affected by 2,2',4,4'-Tetrabromodiphenyl ether [PMID 19095052]; 2-methylcholine [PMID 21179406]; BKM120 [PMID 36139627]; Manganese [PMID 17175027]; Resveratrol [PMID 19167446]; benzo[a]pyrene [PMID 26238291, 27901495]; bisphenol A [PMID 31601247]; bortezomib [PMID 20977926]; butanal [PMID 26079696]; cisplatin [PMID 27594783]; cobalt dichloride [PMID 19376846]; copper(II) oxide [PMID 22077320]; coumestrol [PMID 19167446]; cyclosporin A [PMID 20106945]; cylindrospermopsin [PMID 24921660]; folic acid [PMID 21867686]; geraniol [PMID 27683099]; manganese(II) chloride [PMID 17175027]; methyl methanesulfonate [PMID 23649840]; ozone [PMID 35430440]; quercetin [PMID 21632981]; sodium dodecyl sulfate [PMID 31734321]; sotorasib [PMID 36139627]; sunitinib [PMID 31533062]; temozolomide [PMID 31758290].
PHTF1 is affected by thapsigargin [PMID 29453283]; trametinib [PMID 36139627]; trichostatin A [PMID 24935251]; urethane [PMID 28818685]; valproic acid [PMID 25979313].